Taste Receptor Activation in Tracheal Brush Cells by Denatonium Modulates ENaC Channels via Ca2+, cAMP and ACh
Taste Receptor Activation in Tracheal Brush Cells by Denatonium Modulates ENaC Channels via Ca2+, cAMP and ACh. Monika I. Hollenhorst, et al. Cells. 2022 Aug;11(15):2411. PMC9367940, F9

Proposed signalling pathway of the influence of denatonium on transepithelial ion transport. Denatonium binding to Tas2R in brush cells leads to a Gβγ-dependent activation of PLCβ2, which results in an activation of IP3 receptors. The increase in [Ca2+]i leads to an activation of Trpm5 followed by a release of ACh. The released ACh then binds to nAChR on neighbouring cells, resulting in an inhibition of ENaC and chloride channels. Simultaneously, the Gα-dependent reduction of [cAMP]i in brush cells might lead to an additional decrease in ENaC, CFTR, and KCNQ1 as well as NKCC1 activity.

Automatic matches of the figure's words to Homo sapiens gene names (unchecked): TRPM5, CFTR, KCNQ1
